Amino acid-polyamine-organocation (APC)
Organism: Homo sapiens
Source: UniProt family, family

Members (3):
1. SLC7A10, SLC7A13, SLC7A9